IN-CHAIN-HYDROXY-FATTY-ACID (cpd27272) in ModelSEED biochemistry

Synonyms: a mid-chain hydroxy fatty acid; an in-chain hydroxy fatty acid

MetaCyc IN-CHAIN-HYDROXY-FATTY-ACID

Formed in:
- 2 NADPH + O2 + Fatty-Acids <=> H2O + 2 NADP + IN-CHAIN-HYDROXY-FATTY-ACID (rxn22512)
Consumed in:
- ATP + CoA + IN-CHAIN-HYDROXY-FATTY-ACID <=> PPi + AMP + HYDROXY-ACYL-COA (rxn22510, EC 6.2.1.-)